MNXR105468: Amylo-1,6-glucosidase, 4-alpha-glucanotransferase

Reaction: Glycogen, structure 3 (glycogenin-7[1,4-Glc]) (MNXM11715) + D-glucose (MNXM1364061) = Glycogenin-G7G1 (MNXM164816) + H2O (WATER)
Not balanced or not checked.
Compounds:
- Glycogen, structure 3 (glycogenin-7[1,4-Glc]) (MNXM11715; biggM:glygn3)
- D-glucose (MNXM1364061; chebi:4167), C6H12O6, charge 0, SMILES OC[C@H]1OC(O)[C@H](O)[C@@H](O)[C@@H]1O
- Glycogenin-G7G1 (MNXM164816; biggM:HC02136)
- H2O (WATER; mnx:WATER), H2O, charge 0, SMILES [H]O[H]
EC numbers: 3.2.1.33 (amylo-alpha-1,6-glucosidase)

The same reaction in each source database:
- BiGG r1392 (Amylo-1,6-glucosidase, 4-alpha-glucanotransferase): D-Glucose + Glycogen, structure 3 (glycogenin-7[1,4-Glc]) = H2O H2O + Glycogenin-G7G1
